PLEKHM3 (Homo sapiens): relations recorded in Comparative Toxicogenomics Database
This database curates links between chemicals and genes. Its gene-to-gene pairs are inferred by rule, often only because both genes are linked to the same chemical, so the cited papers may not show a direct effect.

PLEKHM3 has its expression controlled by NOG [PMID 27188386].
PLEKHM3 has its state changed by AQP7 [PMID 11972053, 32406909]; AQP9 [PMID 11972053, 19341753, 32406909]; AS3MT [PMID 28537708, 32406909]; CTSL [PMID 23968587, 32406909]; GSTO1 [PMID 16930657, 32406909]; PNP [PMID 12928150, 19248796, 32406909]; SLCO1B1 [PMID 16479312, 32406909].
PLEKHM3 is affected by 17beta-estradiol [PMID 31614463]; N(alpha)-methyl-L-tryptophan [PMID 31054353]; S-(1,2-dichlorovinyl)-L-cysteine [PMID 35811015]; aflatoxin B1 [PMID 21641981]; aristolochic acid A [PMID 33212167]; arsenite(3-) [PMID 32406909]; benzo[a]pyrene [PMID 27901495]; bisphenol A [PMID 25181051, 29097150, 29275510, 31715268]; cyclosporin A [PMID 27989131]; dorsomorphin [PMID 27188386]; doxorubicin [PMID 29803840]; entinostat [PMID 26272509, 27188386]; ethyl methanesulfonate [PMID 23649840]; formaldehyde [PMID 23649840]; lipopolysaccharide [PMID 35811015]; methyl methanesulfonate [PMID 23649840]; panobinostat [PMID 27188386]; phenylmercury acetate [PMID 26272509, 27188386]; sunitinib [PMID 31533062]; trichostatin A [PMID 24935251, 28542535]; urethane [PMID 28818685]; valproic acid [PMID 23179753, 24935251, 25979313, 26272509, 27188386, 28001369 and 1 more].
PLEKHM3 is in a complex with G3BP1.